Text mining of the figure suggests these Homo sapiens genes: ACF, F7, FIM1

Caption: The protein interaction network of the four chemosensory pathways of P. aeruginosa. The pathway output is highlighted by boxes. The color code of signaling proteins corresponds to that of . CheA/WspE/ChpA, histidine kinase; CheR/WspC/PilK, methyltransferase; CheB/WspF/ChpB, methylesterase; CheW/WspB/WspD/PilI/ChpC, CheW-type coupling protein; CheV, CheV-type coupling protein; CheY/WspR/PilG/PilH, CheY-type response regulator.
Paper: Pseudomonas aeruginosa as a Model To Study Chemosensory Pathway Signaling. Miguel A. Matilla, et al. Microbiol Mol Biol Rev. 2021 Mar;85(1):e00151-20. PMC7849354, F2
Pathway figure: Pseudomonas aeruginosa as a Model To Study Chemosensory Pathway Signaling
